Organism: Homo sapiens

Ligands in cell-cell communication lists:
- Progesterone (made or released through HSD3B1): listed by CellChatDB v2, CellPhoneDB v5; Progesterone signalling; non-protein signaling; Signaling by Progesterone; ligand-receptor
- HSD3B1 (3 beta-hydroxysteroid dehydrogenase/Delta 5-->4-isomerase type 1): listed by OmniPath ligrecextra

Receptor: CATSPER1+CATSPERD